ginsenoside Rg1
organism not stated, Comparative Toxicogenomics Database, MeSH C035054

Effects on cell and tissue processes:
- ginsenoside Rg1 inhibits the reaction [Hydrogen Peroxide results in increased cell death], in Astrocytes, Cells, Cultured (PMID 17659841)
- ginsenoside Rg1 inhibits the reaction [Hydrogen Peroxide results in increased cellular response to reactive oxygen species], in Astrocytes, Cells, Cultured (PMID 17659841)
